hsa-miR-548x-3p
Mus musculus, miRTarBase

Content: experimentally tested microRNA to target interactions; genes are those of the organism named

Weak evidence from HITS-CLIP聽, PMID 24038734 (1):
- H6pd (hexose-6-phosphate dehydrogenase (glucose 1-dehydrogenase))
